Curated chemical-gene interactions, Comparative Toxicogenomics Database (part 1 of 9)
Organism: Mus musculus

The compound results in increased methylation of intron:
- Aatk, Abca12, Abca13, Abca15, Abca16, Abca4, Abca7, Abca8a, Abcc12, Abcc4, Abcc6, Dcc, Abcg2, Abhd15, Abhd17b, Abhd2, Abhd6, Abl1, Abtb3, Acaa1a, Acadm, Acads, Acap2, Acbd4, Acer1, Ache, Acot7, Acsl5, Acvr1, Acvr1c, Adam12, Adam19, Adam34, Adamts12, Adamts16, Adamts20, Adamts9, Adamtsl2, Adamtsl3, Adarb1, Adcy5, Adcy7, Adcy9, Add3, Adgrb3, Adgrd1, Adgrg6, Adgrl1, Adgrv1, Adipor1, Adipor2, Adk, Adora1, Adora2a, Adtrp, Afap1, Afap1l2, Aff1, Aff3, Agap1, Agbl1, Agbl4, Agl, Agxt, Ahdc1, Ahi1, Ahr, Ahrr, Aida, Aifm3, Akap13, Akap7, Alk, Alox12e, Alox5ap, Alpk1, Alpk2, Als2cl, Angpt1, Ank, Ank2, Ankrd28, Ankrd29, Ankrd33b, Ankrd44, Ankrd50, Ankrd55, Ankrd68, Anks1b, Ankub1, Anln, Ano2, Ano6, Anxa1, Anxa3, Aopep, Ap1b1, Ap1g1, Ap3s2, Apba1, Apobec1, Arhgap20, Arhgap21, Arhgap28, Arhgap39, Arhgef19, Arhgef28, Arhgef7, Arid4a, Arih2, Arl8a, Armc1, Armc9, Armh3, Arpc1b, Arpp19, Arpp21, Arsi, Asap3, Asb18, Asb8, Ascl3, Asic2, Asic4, Aspa, Asphd2, Astn2, Atad1, Atf7ip, Atg16l1, Atg4c, Atmin, Atp10a, Atp12a, Atp13a5, Atp1b1, Atp2b2, Atp6v0b, Atp6v0e, Atp6v1a, Atp6v1c2, Atp7b, Atp8a2, Atp9a, Atxn7l1, Aunip, B3glct, B3gnt5, B4galnt3, B4galt6, Bag2 (PMID 28392331)
- Bag3, Bag5, Basp1, Batf, Bbs4, Bbx, Bcar3, Bcas3, Bcat1, Bckdha, Bcl11a, Bcl2l1, Bco2, Bcor, Bcr, Bend4, Bend6, Bex3, Bhmt, Bicc1, Bicd2, Blm, Blnk, Bmp1, Bmp6, Bmper, Bmpr1a, Bmx, Bora, Bpifa6, Bpifc, Brinp2, Brsk1, Brsk2, Bscl2, Bst2, Btd, C1ra, Cacna1a, Cacna1b, Cacna1d, Cacna1h, Cacnb4, Cacng7, Cadm1, Cadm4, Calcrl, Cald1, Calu, Camk2a, Camk2b, Camk2d, Camkmt, Camta1, Capg, Capn13, Capn2, Capn8, Caps2, Ca1, Ca12, Ca5a, Carhsp1, Carnmt1, Caskin2, Castor2, Catsperd, Catspere2, Cbfa2t2, Cbx5, Cc2d2a, Ccdc12, Ccdc124, Ccdc13, Ccdc187, Ccdc6, Ccdc60, Ccdc85c, Ccl25, Ccnb2, Ccnt2, Cct6b, Cd101, Cdc42bpa, Cdc42bpb, Cdc42bpg, Cdc42ep4, Cdc42ep5, Cdh13, Cdh18, Cdh2, Cdh4, Cdh5, Cdh8, Cdk15, Cdk19, Cdk2, Cdkn1a, Cds2, Celf2, Celsr1, Cenpp, Cep104, Cep164, Cep192, Cep290, Cep68, Cep85, Cerkl, Cfap20dc, Cfap299, Cfap58, Cflar, Cgas, Chd7, Chd9, Chka, Chn1, Chn1os3, Chn2, Chrnb1, Chst1, Chst11, Chst13, Chsy3, Ciapin1, Cisd1, Clcn3, Cldn10, Clec16a, Clec2m, Clic5, Clk4, Clrn2, Clrn3, Clstn2, Cnih3, Cnnm1, Cnnm2, Cnnm4, Cnot10, Cnot8, Cntn5, Cntnap1, Cntnap2, Cntrob, Cobl, Cobll1, Col13a1, Col16a1 (PMID 28392331)
- Col18a1, Col19a1, Col1a1, Col23a1, Col24a1, Col4a2, Col5a3, Col6a3, Col9a2, Col9a3, Cops6, Coro2a, Coro2b, Cox19, Cpa2, Cpa6, Cpne2, Cpne8, Cpne9, Cpq, Cpsf2, Cpxm2, Crim1, Crtac1, Crybb3, Cryl1, Csf1, Csf1r, Csf3r, Csmd3, Cstf2, Ctdspl, Ctnna2, Ctnna3, Ctnnbip1, Ctnnd2, Ctsw, Cttnbp2, Cuedc2, Cul4a, Cul4b, Cux1, Cxxc5, Cyb561a3, Cyb5r3, Cyba, Cyp17a1, Cyp27a1, Cyp2b9, Cyp3a11, Cyp4x1, Dab1, Dab2ip, Dach1, Dact3, Daglb, Dapk2, Dapk3, Dapl1, Dapp1, Dazap1, Dbh, Dcaf4, Dcaf6, Dcbld2, Dcdc2a, Dclk1, Dclre1c, Dcps, Dcun1d1, Ddx4, Ddx6, Dennd10, Dennd3, Dennd4a, Depdc1b, Deptor, Dffa, Dgkg, Dgki, Dhdh, Dhrs4, Diaph1, Disc1, Dlg2, Dlg4, Dlg5, Dlgap3, Dlgap4, Dmkn, Dmrt1, Dmtn, Dna2, Dnaaf1, Dnah10, Dnah11, Dnah17, Dnah5, Dnah7a, Dnah8, Dnah9, Dnajb4, Dnajc5b, Dnajc6, Dnmbp, Dnph1, Dock2, Dock8, Dok6, Dop1b, Dpcd, Dpp4, Dpp6, Dpysl5, Dram1, Drgx, Dtd1, Dtnb, Dtx1, Dydc1, Dync1h1, Dync1i1, Dyrk1a, Dysf, Dzip1, Ebf1, Ebf2, Ebna1bp2, Echdc3, Eci1, Eci2, Edem3, Edil3, Edn3, Drc8, Efcab5, Efcab6, Efcc1, Efna5, Efs, Egfem1, Egln3, Ehd3, Eif3e, Eif3h, Eif5a, Elapor1, Elavl3, Elavl4, Elf1 (PMID 28392331)
- Elfn1, Elfn2, Elmod1, Elmod3, Elovl2, Elovl5, Emilin1, Emilin2, Eml1, Eml3, Eml4, Emp2, Emx2, Eno4, Enox1, Enpep, Enthd1, Entpd5, Epb41, Epb41l2, Epb41l4a, Epb41l4b, Epha5, Epha6, Ephx1, Eps8, Epsti1, Epx, Erbin, Erc2, Erg, Ermap, Esr2, Esrrb, Esrrg, Etv1, Etv5, Etv6, Evc, Evi5, Evl, Ext2, Eya1, Eya4, F11r, Fa2h, Fabp12, Fam110b, Sir2l1, Fam13c, Fam149a, Fam151b, Fam184a, Mims2, Fam219a, Fam222a, Fam234a, Fam234b, Fam81a, Fance, Fancm, Far2, Farp1, Fars2, Fat1, Fat3, Fbln2, Fbln5, Fbxl12os, Fbxl16, Fbxl17, Fbxl21, Fbxo15, Fbxo27, Fbxo43, Fbxo46, Fbxo8, Fbxo9, Fbxw7, Fchsd1, Fer1l5, Fgd4, Fgf2, Fgfr2, Fhdc1, Fhit, Fhod1, Fhod3, Filip1, Filip1l, Fmo3, Fndc3b, Fnip2, Foxa3, Foxo1, Fras1, Frem3, Fscn1, Fsd1, Fsd2, Fsip1, Fstl4, Fuca2, Fut9, Fyn, G2e3, G6pc3, Gabbr2, Gabrb1, Galc, Galm, Galns, Galnt12, Galnt14, Galnt16, Gan, Gas6, Gas7, Gcnt2, Gda, Gemin5, Gfod1, Gfra3, Gga3, Ggt1, Ggta1, Gin1, Gipc2, Gja5, Gjc1, Glis2, Glrx5, Glud1, Gmpr, Gnas, Gnat2, Gnaz, Gnb1, Gnb4, Gne, Gng5, Gnl3, Gnptab, Golph3, Got1, Gp2, Gpa33, Gpalpp1, Gpc6, Gpd1l (PMID 28392331)
- Gphb5, Gpi1, Gpld1, Gpm6a, Gpr137c, Gpr142, Gpr157, Gpr158, Gpr68, Gprc5b, Gprc5c, Gprin3, Gpsm2, Gramd1c, Grap, Grb10, Greb1, Gria1, Gria4, Grid2, Grid2ip, Grik1, Grik2, Grk3, Grm7, Grm8, Grxcr1, Gsdme, Gsg1l, Gstt1, Gtf2ird1, Gtf2ird2, Gucd1, Gucy1b1, Gulp1, Gxylt2, H2az2, H2bc4, H2-M5, Hagh, Hcn2, Hdac11, Hdac4, Hdc, Hdhd2, Hecw1, Hemgn, Herc1, Hexb, Hfm1, Hgf, Hhat, Hibadh, Hid1, Hikeshi, Hip1, Hipk2, Hivep1, Hk1, Hlf, Hmg20a, Hmgb3, Hnf1a, Hnf4aos, Hnrnpd, Hs3st2, Hs3st3b1, Hsf2bp, Hspa12b, Htr3a, Htr4, Hyal2, Hydin, Iba57, Ica1, Icam1, Ido2, Ifngr1, Ift172, Ift80, Igf1r, Igf2bp3, Igfbp2, Igfbp5, Igfbpl1, Ikzf2, Il15ra, Il16, Il17rd, Il1rl2, Il22ra1, Il23r, Il4, Ildr2, Immp2l, Inf2, Inip, Inpp5d, Insyn2a, Ints8, Ipo11, Iqch, Iqsec1, Iqsec3, Irag1, Irf8, Isca1, Ism1, Itga11, Itga2, Itga7, Itgad, Itgav, Itgb6, Itpr3, Itsn1, Izumo2, Jaml, Jmjd1c, Jph2, Jph3, Kansl1, Kansl2, Kat6b, Kat7, Kcnb1, Kcnc1, Kcnh1, Kcnh4, Kcnh8, Kcnip1, Kcnip2, Kcnj12, Kcnk10, Kcnk13, Kcnk5, Kcnmb2, Kcnn2, Kctd10, Kif13a, Kif19a, Kif1a, Kifbp, Kirrel1, Kirrel3, Klf12, Klf16, Klhl24, Klhl29, Klhl32 (PMID 28392331)
- Klhl8, Kmt2a, Kncn, Kpna7, Krt27, Krt28, Krt72, Ksr1, Ksr2, Ky, L3mbtl4, Lama1, Lama2, Lamc2, Lamc3, Lat2, Slc7a8, Ldlr, Ldlrad1, Ldlrad3, Ldlrad4, Lekr1, Lemd2, Lgr6, Lhfpl6, Lhpp, Limch1, Lin52, Lipc, Lipg, Liph, Lmna, Lmo3, Lmo7, Lmx1a, Lockd, Lonp2, Loxhd1, Lpar1, Lpar5, Lpin2, Lpp, Lrfn1, Lrfn5, Lrig3, Lrmda, Lrp1, Lrp8, Lrrc1, Lrrc32, Lrrc37, Lrrc7, Lrrc8c, Lrrfip2, Lrrn2, Lrrtm3, Lrtm2, Ltbp1, Ly86, Lyn, Lypd3, Lypd6b, Lyplal1, Lyrm9, Macrod1, Macrod2, Mad2l2, Magi2, Mak, Man1a2, Man1c1, Manea, Map1a, Map2, Map2k5, Map2k6, Map3k14, Map3k20, Map4k2, Map6, Mapre1, Mapre2, Mapt, Marchf1, Marchf3, Mark4, Marveld3, Mast4, Mb, Mbnl2, Mcc, Mcf2l, Mcoln1, Mcoln2, Mcph1, Mcrip1, Mctp2, Mdga2, Med19, Mef2c, Megf11, Megf6, Megf8, Mei4, Meioc, Meis2, Mettl21e, Mettl25, Slc75a1, Mfsd2b, Slc60a2a, Mgat4c, Mgat4d, Mgat5b, Mgmt, Mgst2, Mid1, Mideas, Minpp1, Mir3473f, Mir3964, Mir466d, Mir466g, Mir6364, Mitf, Mkln1, Mllt3, Mlph, Mlxipl, Mmd2, Morn1, Morn3, Morrbid, Mospd3, Mpdz, Mphosph6, Mpped1, Mpped2, Mpzl1, Mras, Mrgpra1, Mrtfb, Ms4a18, Msantd3, Msi2, Mta3, Mtarc1, Mtcl1, Mterf1b, Mterf2, Mtf1 (PMID 28392331)
- Mthfd1, Mtmr3, Mtus2, Muc13, Mybpc2, Mybphl, Mycbpap, Myct1, Myh1, Myh13, Myl2, Myo18a, Myo1b, Myo1e, Myo3b, Myo7b, Myod1, Myof, Myom2, Myom3, N4bp1, Nadk2, Nalf1, Nap1l1, Napepld, Nav3, Ncald, Nceh1, Nck1, Nck2, Nckap5, Ncoa2, Ncor2, Ndel1, Ndst1, Nectin1, Nedd4l, Nek1, Nell1, Nell2, Nfasc, Nfatc2, Niban1, Niban2, Nid2, Ninj2, Nkain2, Nkain3, Nkain4, Nkd2, Nlgn1, Nlgn3, Nlrc4, Nlrp4a, Nmrk1, Nomo1, Nop14, Nos1, Nos3, Nostrin, Notch2, Nova2, Npas3, Nphp4, Npr3, Nptn, Npy1r, Nr1h5, Nr1i2, Nr6a1, Nrcam, Nrg2, Nrg4, Nrip2, Nrtn, Nrxn2, Nrxn3, Nsmce2, Ntm, Ntng1, Ntrk1, Ntrk3, Nuak1, Nucb1, Nudt3, Nwd1, Nxn, Nxpe3, Nxph1, Nyap2, Oas1e, Oas3, Obscn, Ocm, Olfm1, Olfml2a, Onecut1, Onecut2, Onecut3, Opcml, Orc3, Osbp, Osbp2, Osbpl7, Oscp1, Osgin1, Ostf1, Otulinl, Pacrg, Pacs2, Pah, Pak2, Pak4, Palld, Pam, Pan3, Panx1, Panx2, Papss2, Paqr5, Pard3, Parp16, Patj, Pbx1, Pbx3, Pcdh15, Pdcd1lg2, Pde11a, Pde4b, Pde6h, Pde8b, Pde9a, Pdgfrb, Pdgfrl, Pdhb, Pdlim7, Pdss2, Pdzph1, Pdzrn4, Peak1, Peli3, Penk, Per2, Pex11g, Pex14, Pex26, Pex5l, Pfkl, Pgm2, Phactr1 (PMID 28392331)
- Phactr3, Phf19, Phf21a, Phf21b, Phlpp1, Pi16, Pigl, Pik3ap1, Pik3cb, Pip4k2a, Pip4p2, Pip5k1b, Pirt, Pitpnm3, Pja1, Pkib, Pkm, Pknox2, Pkp4, Pla2g15, Pla2g1b, Pla2g4a, Pla2g4d, Pla2g4e, Plaat5, Plcb1, Plcg2, Plch1, Plcl1, Plcl2, Pld5, Plekha2, Plekhg5, Plekhh2, Plekhh3, Plekhm3, Plekho2, Plg, Pllp, Plpp3, Plppr1, Plxna1, Plxna4, Plxnd1, Pmm1, Pnkd, Podn, Poglut1, Pomgnt2, Pon1, Pon3, Popdc1, Popdc2, Ppara, Ppargc1b, Ppfibp2, Ppp1r14c, Ppp1r17, Ppp2r2b, Ppp2r3a, Pramel13, Prcd, Prkaa2, Prkar2b, Prkd1, Prkd3, Proca1, Pros1, Prox2, Prr15l, Prr7, Prss59, Prtg, Prune1, Prxl2a, Psen2, Psmc2, Pstpip1, Ptdss2, Ptgis, Ptgs2os, Ptms, Ptn, Ptp4a3, Ptpn2, Ptpn3, Ptprh, Ptprj, Ptpro, Ptprr, Ptprs, Ptprt, Ptpru, Ptprz1, Pus10, Pxn, Pygm, Qtrt2, R3hdm4, Rab11a, Rab24, Rab31, Rab32, Rab36, Rab37, Ralgps1, Ralyl, Rap1gds1, Rap2a, Rapgef4, Rara, Rasa2, Rasgrp3, Rasgrp4, Rassf2, Rassf3, Rassf6, Rbm47, Rcan2, Rdh9, Rec114, Reep3, Repin1, Rerg, Rfx4, Rgl1, Rgs10, Rgs12, Rgs2, Rgs9, Rhd, Rhoc, Rhoj, Rhoq, Ric1, Rimbp2, Rimkla, Rims1, Rin3, Rmi2, Rnasel, Rnd3, Rnf144b, Rnf182, Rnls, Robo1, Rogdi, Rpgrip1, Rph3al, Rpl14 (PMID 28392331)
- Rpl22, Rpl24, Rpl3l, Rps6ka3, Rptor, Rreb1, Rsph1, Rufy1, Runx2, Runx3, Ryk, Ryr3, Samd12, Samd14, Samsn1, Sapcd2, Satb2, Scaf8, Scamp1, Scara3, Scara5, Scel, Schip1, Scn10a, Scn1b, Scn3a, Scn4a, Scrn1, Scube2, Scube3, Sdc2, Sdc4, Sdhd, Sdk1, Sdr16c5, Sec14l1, Sec31a, Sec61a1, Secisbp2, Secisbp2l, Sel1l2, Selp, Sema3f, Sema4d, Sema5a, Sema5b, Sema6c, Sema6d, Senp6, Sergef, Serpinb6b, Serpinb9, Serpinb9e, Serpinf1, Sertad2, Sez6, Sez6l2, Sfrp2, Sfxn1, Sgk1, Sgk3, Sgms1, Sgpp2, Sgsm3, Sh3bp2, Sh3bp5, Sh3gl1, Shank1, Shank2, Shb, Shisa6, Shisal1, Shoc2, Shtn1, Sik3, Sil1, Sirpa, Sla, Slamf1, Slc11a1, Slc12a1, Slc14a1, Slc14a2, Slc16a10, Slc1a1, Slc1a4, Slc22a28, Slc23a2, Slc24a2, Slc24a4, Slc25a17, Slc25a38, Slc25a42, Slc26a7, Slc2a1, Slc2a13, Slc2a5, Slc31a1, Slc35f1, Slc35f3, Slc35g2, Slc36a2, Slc36a3, Slc38a10, Slc38a3, Slc39a12, Slc41a2, Slc41a3, Slc44a5, Slc45a1, Slc45a2, Slc4a10, Slc4a4, Slc4a5, Slc5a12, Slc5a8, Slc6a11, Slc7a2, Slc7a7, Slc8a1, Slc8a3, Slco3a1, Slfn9, Smad1, Smad6, Smad9, Smc1a, Smc5, Smco4, Smg6, Smim1, Smim3, Smim5, Smoc1, Smox, Smpd3, Smyd3, Snap47, Snd1, Sntg1, Snw1, Snx18, Snx4, Sobp, Socs2, Socs4, Socs5, Sorcs1, Sorcs2, Sort1 (PMID 28392331)
- Sox6, Spata16, Spata17, Spata18, Spata19, Specc1, Spen, Spock1, Spock3, Spp2, Sppl3, Spred2, Spsb1, Sptbn2, Sptlc1, Sptlc2, Srbd1, Srek1ip1, Srgap1, Srgn, Srpk2, Srrm4, Srsf10, Ssbp3, Sspn, Ssu2, Ssx2ip, St6galnac3, St6galnac5, St7, Stam, Stard3nl, Stat3, Stat5b, Stfa2l1, Stk10, Stk11, Stk24, Stk31, Stmn3, Stox2, Stpg2, Stra6l, Stxbp4, Sugct, Sulf2, Sult6b2, Susd3, Susd6, Sv2b, Sv2c, Svopl, Swap70, Sybu, Syce1l, Synj2bp, Syt17, Tacc1, Tacr1, Tada2b, Tafa5, Tal1, Taldo1, Tanc2, Tango6, Tbc1d4, Tbc1d8, Tbl3, Tbx15, Tbx19, Tbx2, Tbxa2r, Tbxas1, Tcea2, Tcp11l2, Tdp1, Tead1, Tead3, Tekt4, Tektl1, Tenm2, Tenm3, Tent4a, Tesc, Tex2, Tex21, Tex36, Tfeb, Tgfbr3, Tgm2, Thbs2, Them7, Thnsl1, Thoc5, Thra, Thsd7a, Tjp2, Tle5, Tln2, Tmbim4, Tmcc2, Tmeff2, Slc38a12, Tmem108, Tmem117, Tmem131l, Tmem132b, Tmem132d, Tmem135, Tmem145, Tmem168, Tmem182, Tmem232, Tmem240, Tmem255b, Tmem266, Tmem33, Tmem43, Tmem65, Tmem67, Tmem9, Tmprss11c, Tmprss11f, Tmprss15, Tmprss9, Tnfaip8l3, Tnfrsf13b, Tnfrsf1b, Tnfsf15, Tnks2, Tnni3k, Tns3, Tnxb, Top1, Tox2, Tox3, Tph2, Tpm1, Tpmt, Tpst1, Traf3, Trafd1, Trak2, Tram2, Trem1, Trem3, Trerf1, Trim14, Trim46, Trim50 (PMID 28392331)
- Trim56, Trim65, Trim7, Trmt11, Trnau1ap, Trnp1, Trp53cor1, Trp63, Trp73, Trpm1, Tsc22d1, Tshr, Tshz1, Tsn, Tspan1, Tspan11, Tspo2, Tspoap1, Ttbk1, Ttc16, Ttc29, Ttc39b, Ttc7, Ttll7, Ttll8, Ttn, Tubb1, Tubb4a, Tulp4, Tut7, Ube2e1, Ubn2, Ubr5, Ubtd1, Ucma, Ugt1a10, Uhmk1, Ulk4, Unc119b, Unc13b, Unc5a, Unc79, Unc80, Unk, Ush1g, Ush2a, Usp13, Usp2, Usp24, Usp42, Usp46, Ust, Uvrag, Vamp8, Vash1, Vasn, Vim, Vit, Vkorc1l1, Vmn2r1, Vmn2r117, Vmn2r25, Vmn2r57, Vmn2r63, Vmn2r81, Vps35l, Vps8, Vrk1, Vstm2l, Vwa8, Vwf, Wdr1, Wdr27, Wdr45b, Wdr7, Wdr72, Wfdc21, Whrn, Wnt2, Wnt3, Wnt3a, Wnt5b, Wnt9a, Wwc2, Xkr4, Xrcc5, Xylt1, Zbbx, Zbtb16, Zbtb2, Zbtb21, Zbtb34, Zbtb8os, Zc3h12c, Zc3h7a, Zcwpw1, Zdhhc17, Zfat, Zfhx3, Zfp114, Zfp217, Zfp282, Zfp395, Zfp423, Zfp52, Zfp608, Zfp609, Zfp618, Zfp773, Zfp942, Zfpm1, Zfyve21, Zim1, Zmiz1, Zpbp, Zscan12, Zswim2, Zswim4 (PMID 28392331)

The compound results in increased expression of mRNA:
- Abca1, Abhd11, Abhd12, Abhd12b, Abhd18, Abracl, Acadm, Acadsb, Acot9, Acox3, Acp3, Acsbg1, Actg2, Adam19, Adamdec1, Adgre5, Adh1, Adh5, Adora2a, Ager, Ahnak, Aim2, Ajm1, Akr1b1, Akr1b10, Akr1c12, Akr1c13, Aldh5a1, Aldh6a1, Alg5, Alkbh4, Alpl, Amigo2, Ampd1, Angptl2, Ankrd16, Ankrd55, Anp32a, Anxa2, Ap3m2, Ap4b1, Aqp3, Arhgap31, Arhgdib, Arhgef3, Arhgef4, Arl2bp, Arl4c, Arl4d, Arl6ip5, Armc3, Armc7, Arrb2, Arrdc1, Atp1b3, Atp6v0e2, Atp8b2, Atraid, B2m, B3gnt2, Qtgal, Baiap2, Batf, Bbs2, Bcat2, Bcl2a1b, Bend5, Bhlhe40, Bin3, Bloc1s1, Brox, Bscl2, Btbd19, Btg1, C3ar1, Cacna2d4, Calcoco1, Calhm6, Calm1, Camk2g, Capn3, Ca5b, Card19, Carns1, Casp4, Castor1, Cbx7, Vma22, Ccdc12, Ccdc122, Ccdc141, Ccdc28a, Ccdc28b, Ccdc38, Ccdc47, Ccdc69, Ccdc9, Ccl3, Ccng1, Ccng2, Ccnl2, Ccr2, Ccr7, Cd160, Cd200, Cd209a, Cd209d, Cd226, Cd244a, Cd247, Cd27, Cd274, Cd3d, Cd3g, Cd4, Cd52, Cd7, Cd9, Cdc42se2, Cdip1, Cdk2ap2, Cdk5rap3, Cdkn1b, Cfap43, Cited2, Clasrp, Clec2i, Clic1, Clk1, Clk2, Clk4, Cmc1, Cntrl, Commd4, Cox14, Cox7a2l, Cpne4, Cracr2a, Crbn, Creb3, Crebl2, Crip1, Cripto, Crot, Crtam, Crtc2, Crybg2, Cst7, Cstad, Ctla4 (PMID 28392331)
- Ctsw, Cul9, Cxcr3, Cxcr6, Cyp11a1, Cyp2s1, Dapl1, Dbp, Dctn6, Ddb2, Ddx42, Ddx5, Ddx50, Def6, Degs1, Dennd1c, Dennd6b, Dgka, Dmac2, Dmbt1, Dnajc7, Dnase1l3, Dpp4, Dtx3, Dusp1, Dusp4, Echdc2, Eef1b2, Egf, Egln2, Egr2, Ehd3, Eif1, Eif2b2, Emb, Emp3, Eno3, Entpd5, Eola1, Epcam, Epcip, Ephx1, Ercc1, Errfi1, Etfbkmt, Evi2a, Exosc8, F2rl1, F8a, Faah, Siral2, Fam3a, Fam3c, Fas, Fasl, Fbxl4, Fbxl8, Fbxo17, Fbxo27, Fbxo4, Fbxw10, Fchsd1, Fgl2, Fhit, Fibp, Fnbp4, Fos, Fosb, Fsd2, Fyn, Fzd6, Gabrr2, Gadd45g, Galt, Garin5a, Garnl3, Gbp3, Gfod1, Ggct, Gigyf1, Gimap5, Gimap6, Gimap7, Ginm1, Glipr2, Glmp, Gm2a, Gmppa, Gng10, Gnpda2, Golga5, Got1, Gpatch11, Gpm6b, Gpr18, Gpr183, Gpr55, Gpr68, Gpsm3, Grap, Grcc10, Gstp3, Gstt2, Gucy1b1, Gzmc, H2-M3, H2-Oa, H2-Q4, Hadh, Haghl, Hbp1, Hcls1, Hddc2, Hid1, Hilpda, Hnrnph1, Homez, Hook1, Hypk, Icam1, Icos, Id2, Id3, Ier2, Ier3ip1, Ier5, Ift25, Ik, Il12rb1, Il17rb, Il18r1, Il18rap, Il1r2, Il21, Il27ra, Il2ra, Il2rb, Il2rg, Il7r, Impact, Ing1, Inpp5f, Inpp5k, Irf1, Irf6, Isoc2b, Ist1, Itga7, Itgae, Itgax (PMID 28392331)
- Itm2a, Itm2c, Izumo1r, Jakmip1, Jkamp, Jtb, Jun, Junb, Jund, Jup, Kcnab3, Kctd12b, Kctd13, Kctd2, Kdsr, Kif5c, Klc2, Klc3, Klhdc1, Klhdc2, Klhl35, Klhl6, Klhl7, Klk8, Klrc1, Klrd1, Kndc1, Kri1, Lad1, Lag3, Laptm4a, Lat, Lax1, Ldhb, Lgals4, Lif, Lin7c, Lmntd2, Lmo7, Lpar6, Lrif1, Lrrc32, Lrriq3, Lta, Ly9, Lyrm1, Lyset, Maf, Maged1, Mak16, Maneal, Map4k1, Map4k2, Mapk8ip1, Mapkbp1, Marchf9, Mcrip1, Mcrs1, Mcub, Med10, Med11, Meis3, Mettl17, Mettl21a, Mettl23, Slc60a2b, Mical1, Mief2, Miip, Mks1, Mlx, Mmp11, Mocs2, Mppe1, Mr1, Mrgbp, Mrpl58, Mterf2, Mtfr1l, Mtmr1, Mxra8, Myd88, Myl12b, Mylip, Naga, Nckap1l, Ndfip1, Ndrg2, Ndst1, Ndufv3, Nebl, Neu1, Nfkbia, Nfkbid, Ngly1, Niban1, Nipal1, Nipsnap3b, Nkg7, Nkiras1, Nmb, Nmnat2, Noxo1, Nr1d2, Nr3c2, Nrbp1, Nrn1, Nsa2, Nt5c, Nt5c3b, Nt5dc1, Nt5e, Ntan1, Nudt16, Nudt6, Orai2, Osm, Ostm1, Pacsin1, Padi2, Papolg, Paxx, Pced1a, Pcsk1, Pctp, Pdcd4, Pdcd7, Pdcl3, Pde1b, Pdp1, Pdrg1, Pex12, Pfdn5, Pgm1, Phf1, Phf13, Phf7, Phldb3, Phpt1, Phyh, Pianp, Pigo, Pitpnm1, Pkp3, Plat, Plcxd2, Pld2, Pld3, Plekhg2, Plekhh3 (PMID 28392331)
- Plekhs1, Plgrkt, Plk3, Plpp6, Pnisr, Poln, Pop4, Pop5, Ppcdc, Ppcs, Ppfibp1, Ppm1j, Ppp1r10, Ppp2r5c, Ppp3cc, Ppt1, Prf1, Prkacb, Prlr, Prr13, Prss33, Psmb9, Psme2, Pstpip1, Ptgir, Ptms, Ptpn18, Ptpn2, Ptpn22, Pts, Pus3, Pxylp1, Pycard, Pygm, Pyroxd1, Qrfp, Rab11fip4, Rab19, Rab27a, Rab33b, Rab37, Rabac1, Rabep2, Rac2, Rad9b, Rasal1, Rasgrp1, Raver2, Rbm28, Rbmx, Rccd1, Rcsd1, Rell2, Rgs1, Rgs10, Rgs11, Rgs2, Rhebl1, Rhob, Rilpl1, Rilpl2, Rnaseh1, Rnf103, Rnf13, Rnf149, Rnf166, Rnf170, Rnf185, Rnf2, Rnf6, Rpap2, Rpl10, Rpl18a, Rpl23a-ps3, Rpl30, Rpl35rt, Rpl39, Rps10, Rps11, Rps15a, Rps16, Rps17, Rps20, Rps21, Rps24, Rps26-ps1, Rps27a, Rps27rt, Rps28, Rps6, Rps7-ps3, Rps9, Rpsa, Rpusd4, Rrm2b, Rundc3a, Rwdd3, Rxra, Ryr3, S100a10, S100a4, S100a6, Samd10, Samd3, Sap30l, Sat1, Sbf2, Scamp3, Scg5, Scp2, Sdhaf1, Sdr39u1, Sec11a, Selenok, Selenop, Selenos, Sell, Septin7, Serhl, Sesn1, Setd4, Sf3b1, Sfxn3, Sh2d1a, Sh2d2a, Shpk, Sigirr, Sit1, Slamf6, Slc22a2, Slc22a5, Slc25a20, Slc25a22, Slc26a11, Slc2a1, Slc35d2, Slc36a4, Slc50a1, Slfn2, Smim29, Smpd2, Smpdl3a, Smurf1, Snapc5, Snapin, Snrnp48, Snx2, Snx4, Snx6, Socs2 (PMID 28392331)
- Spaca1, Spats2l, Spin2c, Spint2, Spmip7, Spo11, Spock2, Srgn, Srp9, Srsf12, Srsf5, Sspn, Sting1, Stoml1, Stra6, Stxbp2, Sugp1, Sv2a, Syne4, Syt11, Sytl1, Taf13, Taf1b, Tafazzin, Tamalin, Tatdn2, Tbc1d10c, Tbc1d4, Tcaim, Tef, Tesc, Tex14, Tex26, Tex264, Tgds, Tgoln1, Thap3, Timp2, Tmem106b, Tmem120a, Tmem123, Tmem191, Tmem192, Tmem42, Tmem71, Tmem9b, Tmsb15l, Tmsb4x, Tnf, Tnfaip8l1, Tnfrsf1b, Tnfrsf25, Tnfrsf26, Tnfrsf4, Tnfrsf8, Tnfsf11, Cnot12, Tnnt1, Traf5, Trappc2l, Trat1, Trdmt1, Trim21, Trim34b, Trim68, Trmt10c, Trp53inp1, Trpm4, Tub, Txk, Txnip, Uba52, Uba52rt, Uimc1, Ulk3, Unc119b, Unc45a, Uqcc3, Uqcc5, Use1, Usp53, Uvssa, Vipr1, Vmac, Vps16, Vps26c, Vps39, Xcl1, Xlr4a, Xlr4b, Xpa, Xrn2, Ypel5, Zc3h6, Zfp1, Zfp110, Zfp119b, Zfp260, Zfp273, Zfp277, Zfp300, Zfp36, Zfp566, Zfp85, Zfp956 (PMID 28392331)
- Cxcr4, Ddit4, Egr1, Il17ra, Prg4, Rgs16, Sik1, Slxl1, Tnfaip3 (PMID 32308655)
- Abcc3, Acot1, Cyp2b10, Cyp4a10, Cyp4a12b, Cyp4a14, Cyp4a31 (PMID 26519955)
- Mir107, Mirlet7a-1, Mirlet7b, Mirlet7c-1, Mirlet7d, Mirlet7f-1 (PMID 33395283)
- Adam12, Hgs, Mgp, Ptgs2 (PMID 39921026)
- Cyp19a1, Cyp1b1, Star (PMID 38227285)
- Il11, Il12a (PMID 36746855)
- Fabp4 (PMID 24155963)
- Mir34a (PMID 34520170)
- Pparg (PMID 27923775)

The compound results in decreased expression of mRNA:
- Abhd14a, Acaca, Acadl, Acsl1, Actn4, Adam10, Adam4, Adamts3, Adcy9, Adgra3, Adgrg1, Adgrl4, Adnp, Agap1, Ahsa1, Aig1, Aldh9a1, Alkbh5, Alox12, Amot, Anapc1, Angptl1, Ankrd13c, Ankrd17, Ankrd28, Ankrd42, Ankrd9, Anxa3, Apaf1, Apex2, Arap3, Arfgef1, Arhgap32, Arhgap6, Arhgef12, Arhgef25, Armc6, Armc9, Asb1, Asb17, Ascc3, Asxl2, Atad2b, Atf1, Atg4d, Atp5mc1, Atrnl1, Atxn2, Awat2, Bag2, Bahcc1, Baz1a, Baz1b, Bcl11a, Bcl6b, Bend3, Bend4, Bicd1, Bltp3a, Bmp2k, Bmpr2, Braf, Brwd3, Btk, C1qbp, Cables1, Cachd1, Cad, Camsap3, Ca13, Cask, Cavin1, Cbfa2t3, Cbx5, Lrtm3, Ccdc88a, Ccdc92b, Cchcr1, Ccnb1ip1, Ccnt2, Cd34, Cd47, Cd93, Cdc73, Cdca5, Cdin1, Cdk6, Cdr2, Cenpl, Cep104, Cep128, Chaf1a, Chd9, Chordc1, Cited4, Cldnd1, Cln8, Clstn3, Cltc, Cnep1r1, Cnksr3, Cnnm2, Cnot1, Cnot4, Cnot6, Cop1, Coprs, Coq4, Cpeb3, Cpeb4, Cpsf6, Csgalnact1, Csnk2a2, Csrp2, Cstf3, Ctbp2, Ctdspl, Cth, Ctnnd1, Ctsg, Cttnbp2, Cux1, Cyp2r1, Dach1, Dapk2, Dcaf10, Dctd, Ddah1, Ddb1, Ddx51, Def8, Dennd1a, Dennd4a, Dio2, Disp2, Dnai4, Dnajb3, Dnph1, Dntt, Dock1, Dock7, Dpf1, Dpm1, Dym, Dyrk3, Dzip3, E2f1, E2f3, Ear6, Eci1 (PMID 28392331)
- Ecpas, Ect2, Eda, Edc3, Eef2k, Egfl7, Ehd2, Eif2ak2, Eif3b, Eng, Enkd1, Epb41, Epb41l4b, Epha8, Erc1, Erg, Erlec1, Erlin1, Espl1, Esr1, Exo1, Exoc3l, Exoc4, Ezh2, F13a1, Fads1, Fads2, Faf1, Fam98b, Fanca, Fap, Fbxo30, Fcho2, Fkbp9, Foxo3, Frmd4a, Frmpd1, Frrs1, Fsbp, Fto, Fus, Fut8, Fzd3, Fzr1, Gas2l1, Gdpd1, Get4, Gga2, Glg1, Gls2, Gna12, Gna15, Gnaq, Gnptab, Gphn, Gpr21, Gpr22, Gphr, Grb10, Gria3, Gstcd, Gtf3c4, H4c14, H4c8, Hbq1b, Hdc, Hdhd3, Hdlbp, Heatr3, Herc1, Hif3a, Hira, Hmga2, Hpn, Hrob, Hsp90aa1, Hspa4l, Hspd1, Hsph1, Htt, Hus1b, Igf1r, Impg2, Ino80d, Insyn2b, Ints2, Ipo4, Irag1, Ireb2, Itga2b, Itga5, Itgb1bp2, Jcad, Kansl1l, Kcna4, Kcnd1, Khdrbs3, Kif13a, Kif21a, Kifc1, Klf5, Klhdc3, Klhdc4, Kmt2c, Kmt5a, Larp1b, Lars2, Lcor, Lman2l, Lmnb1, Lmo2, Lonrf2, Lonrf3, Lpin2, Lrba, Lrp8, Lrr1, Lrrc59, Lrrc8c, Lrrc8d, Lsm2, Ltbp1, Ly6e, Lyve1, Mafg, Marchf3, Marf1, Mbd5, Mbnl3, Mbtd1, Mcm2, Mcph1, Mcpt8, Mcrip2, Mdga1, Med13, Megf9, Mei4, Meis1, Mest, Met, Mib1, Mkln1, Mms22l, Mob1b, Mpo, Msl2, Msrb3, Mtfp1, Mthfd1 (PMID 28392331)
- Mxd1, Myb, Mybl1, Myc, Myct1, Mylk, Myo1a, Myrfl, Naa15, Naa40, Naa50, Nacc1, Naf1, Nags, Nap1l1, Nap1l3, Nbas, Ncoa6, Nedd4, Neto2, Nf1, Nfat5, Nfe2, Nfia, Nfix, Nfya, Nhlrc2, Nkrf, Noa1, Noct, Nomo1, Nos1ap, Nrgn, Nsd2, Nt5dc2, Nup133, Nup160, Nup210l, Nup93, Nup98, Nutf2, Nwd1, Oas3, Oasl1, Omd, Optn, Otub2, Pabpc1, Pabpc4, Pank1, Papola, Pard3b, Parp1, Pbx1, Pcbp1, Pcbp2, Pcdh7, Pcp4l1, Pcyox1l, Pde4a, Pde6d, Pde7b, Pdia3, Pdzk1ip1, Peg10, Pfas, Pgm2l1, Pgp, Piezo1, Pif1, Pklr, Plcb1, Plek2, Plscr4, Plxdc2, Plxna1, Plxna2, Plxna4, Plxnc1, Pofut4, Poglut2, Polr2a, Pop1, Pou5f2, Ppm1e, Ppm1g, Ppp1r9a, Ppp2r5b, Prdm5, Prep, Prg3, Prkar2a, Prkdc, Prpf8, Prr11, Prr14l, Prr18, Prss34, Prtn3, Psd3, Ptgr1, Ptpn3, Pura, Pus1, Pus7, Pwwp3b, Qdpr, Qser1, R3hdm1, Rab44, Rag1, Rai14, Ralgapa1, Ranbp10, Rasal2, Rb1, Rbm12, Rbm14, Rbm4, Rbp1, Rcc2, Rell1, Retsat, Rfx2, Rgs9bp, Ripor1, Rmi2, Rnf26, Rngtt, Rpgrip1l, Rprd1b, Rsbn1l, Runx1, Samd1, Samd5, Samd8, Sav1, Scmh1, Scml2, Sdf2l1, Sec61a2, Septin8, Setd2, Setd5, Sfmbt1, Sh3d19, Sh3glb1, Shank3, Siglecf, Slc16a7 (PMID 28392331)
- Slc18b1, Slc22a3, Slc25a39, Slc25a51, Slc26a1, Slc39a9, Slc45a4, Slc5a3, Slc6a4, Slc7a5, Slmap, Smarcc1, Smim13, Smo, Smox, Smtn, Snx27, Sowaha, Spata31d1e, Srbd1, Srl, St3gal2, St7, Stip1, Stk32a, Stk32b, Ston2, Strbp, Stxbp1, Supt3, Susd1, Syde2, Syne1, Sypl1, Taf6l, Tango2, Tbc1d31, Tbc1d8, Tdp1, Tdrd7, Tfdp1, Tfec, Tfr2, Tgs1, Thop1, Ticrr, Tjp1, Tle1, Tmbim1, Tmem245, Tnfaip2, Tnrc6b, Tns3, Top1, Treml1, Trim37, Trim58, Trim59, Trip6, Trmo, Ttll12, Ttll5, Tuba1b, Ubap2, Ube2e3, Ube2o, Ubn2, Ubqln1, Uchl4, Ulk4, Uqcrq, Usf3, Usp32, Usp34, Usp9x, Utp14b, Vcf2, Vcl, Vcpip1, Vdac1, Vkorc1l1, Vldlr, Vma21, Vps13b, Vwf, Wdr26, Wdr5, Wdr62, Wdr7, Wee1, Wnk1, Wwc2, Xpo1, Xpot, Xpr1, Xrcc2, Yars2, Ybx3, Ylpm1, Ythdf1, Ywhae, Ywhag, Zbed4, Zbtb20, Zbtb44, Zc3hav1l, Zeb2, Zfhx3, Zfp106, Zfp341, Zfp407, Zfp451, Zfp458, Zfp583, Zfp704, Zfp706, Zfp808, Zfp811, Zfp976, Zfp982, Zfpm1, Zmat1, Zswim3 (PMID 28392331)
- Alox15, Aqp1, Asns, Ca1, Ca2, Ccl6, Ccr3, Cdc6, Chchd1, Cldn13, Cox5b, Cpox, Cxcl9, Fads3, Gfi1b, Gzma, Hebp1, Ifi27l2a, Klf1, Mcm5, Mcm6, Mrpl42, Mt2, Nme1, Pkhd1l1, Rrm2, S100a6, Slc38a5, Slirp, Tubb4b (PMID 32308655)
- Nfe2l2, Nrf1, Sirt1, Sirt7, Tfam (PMID 27923775)
- Atp6v1c2, Crisp1, Kif18b, Scd3 (PMID 36756972)
- Cp, Ocln, Phc3, Pygm (PMID 39921026)
- Chrna3, Htr2c, Ptger1 (PMID 36746855)
- Cyp19a1, Sp1, Star (PMID 29029336)
- H19, Irs1 (PMID 33395283)
- Nampt, Sirt3 (PMID 34520170)
- MIR655 (PMID 31212022)

The compound results in decreased methylation of intron:
- Aak1, Aass, Aatf, Abcb1a, Abcb4, Abcb9, Ablim3, Acaca, Acot11, Actr3, Adamts14, Adgra3, Agfg2, Ago2, Aig1, Ak2, Amot, Ank1, Ankrd11, Ankrd12, Ankrd46, Ano1, Antxr2, Ap1ar, Ap2a2, Apol9b, App, Arhgap17, Arhgap30, Arhgap32, Arhgap45, Arhgef10l, Arhgef12, Arid2, Ark2c, Armc3, Armc7, Arpc2, Arrb2, Atg14, Atg7, Atp6v0a2, Atp8a1, Qtgal, Bace1, Bicdl1, Bmp7, Bnip1, Casz1, Cblb, Cbs, Cbx7, Ccdc102a, Ccdc68, Ccm2, Ccnd3, Ccs, Ccsap, Cct8, Cd247, Cd3d, Cd40lg, Cd5, Cd96, Cd99l2, Cdc14a, Cdc7, Cdh1, Cdyl, Cdyl2, Cenpc1, Cep20, Cept1, Cfap100, Chdh, Clba1, Clcc1, Clcnka, Clock, Clstn3, Cmc1, Cmklr1, Cnot6l, Cnst, Cntnap5b, Coch, Col15a1, Col4a1, Col6a1, Col6a6, Colec12, Cotl1, Crbn, Crhr1, Csnk1d, Ctnnbl1, Ctnnd1, Cttn, Cwh43, Cyb5a, Cyp2j11, Cyrib, Dctn1, Dcun1d3, Ddx25, Dennd5a, Dgka, Dgkh, Dhx35, Dio1, Disp1, Dlgap1, Dlgap2, Dnaja1, Dnajc13, Dnajc15, Dock4, Dpep2, Dtwd1, Dtx2, Dusp10, Efhd2, Ehbp1, Ehd1, Elavl2, Elk3, Elovl6, Entrep3, Epb41l1, Ephb2, Erc1, Etfa, Etnppl, Ets1, Fam53b, Fam78a, Fbn1, Fbxo16, Fer, Fgd6, Fgf14, Flt4, Foxn2, Foxo3, Gabrp, Gadl1, Galnt11, Gapvd1, Gask1b, Gbe1 (PMID 28392331)
- Gimap7, Glt1d1, Glt28d2, Gmfb, Gorasp2, Gpatch8, Gpc5, Gpr108, Gpr156, Gpr183, Gramd1a, Grhl1, Grik3, Gsap, Gsdmcl-ps, Gsta5, Gtf2a1, H2-DMa, Hacd2, Hacl1, Hdac7, Hdac9, Hecw2, Hhipl2, Hip1r, Hivep2, Hmgn3, Hnrnpul2, Htr2a, Iah1, Ibtk, Ier3ip1, Ifitm10, Igfbp7, Igsf3, Ikzf1, Il1r1, Il6st, Il9r, Ing1, Insig1, Irag2, Irf4, Itgb4, Itgb5, Itk, Jakmip1, Jazf1, Kalrn, Kank1, Kcna10, Kcnab1, Kcnab2, Kcnj10, Kcnq5, Kif16b, Klc1, Klhdc10, Klhl3, Klhl42, Laptm5, Letm1, Lhcgr, Lipa, Lmnb1, Lpar3, Lsmem1, Luc7l3, Lyzl1, Mag, Manba, Map3k19, Map3k5, Map4, Map4k4, Marchf10, Marchf11, Mbtps1, Mccc2, Mcu, Mest, Mettl22, Mgat4a, Mgrn1, Mia2, Mical2, Micu2, Mier1, Mindy3, Mir6354, Mlec, Mllt10, Mmab, Mmel1, Mmp25, Mrps18a, Mrps6, Mss51, Mthfd1l, Mthfd2, Myh9, Myl12b, Mylk, Mylk4, Naxd, Nbr1, Nctc1, Ndfip1, Necab1, Nedd9, Nfkb1, Nhsl2, Nkain1, Nkd1, Notch1, Npas2, Nrip1, Nrp2, Nubpl, Nup62cl, Nynrin, Oga, Ophn1, Or10ad1, Osmr, Otulinl, Pappa2, Parvb, Pax3, Pax7, Pcca, Pcdh7, Pcnx1, Pdha1, Peli1, Pfkp, Pgpep1l, Pigp, Pigz, Pik3ip1, Pik3r1, Pisd, Pitpnc1, Plaur, Plekha5, Plscr4, Podxl2, Pomc, Pou2af1, Ppie (PMID 28392331)
- Ppm1b, Ppp1r16b, Prdm11, Prkcq, Prrc2b, Prrg1, Prune2, Psd2, Ptch1, Ptch2, Ptger4, Ptprc, Pum2, Rab11b, Rab2a, Rab3ip, Rad51b, Rad54l2, Ranbp9, Rapgef1, Rbm38, Rbms1, Rbms2, Rere, Retreg1, Rexo5, Rhof, Ric8b, Rit2, Rnaseh2b, Rnf125, Rnf13, Rnf149, Ror2, Rph3a, Rtn4rl1, Rufy2, Sardh, Sars1, Sc5d, Scaf4, Scart2, Scfd2, Scn8a, Sdhb, Sec22c, Selenos, Selplg, Septin3, Setbp1, Setx, Sf3b3, Sfmbt1, Sfswap, Sgsm1, Sgtb, Sh2d5, Sh3rf1, Shc3, Shroom3, Sidt1, Ski, Slamf6, Slc10a6, Slc16a2, Slc16a5, Slc16a7, Slc22a22, Slc22a23, Slc25a21, Slc25a33, Slc25a43, Slc26a2, Slc2a10, Slc2a12, Slc37a2, Slc38a1, Slc38a4, Slc3a2, Slc47a2, Slc4a7, Slc6a1, Slfn5, Slx9, Smad7, Smagp, Smg9, Smurf1, Sntb2, Snx11, Snx3, Spag6, Spdl1, Spink13, Sppl2a, Srpk1, St8sia1, St8sia3, Stard3, Stimate, Stk3, Stra8, Strbp, Stx7, Stxbp3, Suds3, Sult2a6, Tab1, Tab2, Tacr2, Taf3, Tatdn1, Tbc1d10c, Tbc1d22b, Tbc1d30, Tbx21, Tcf12, Tcf7, Tcf7l1, Tepsin, Tfcp2, Tgfbi, Thada, Tiam1, Tinagl1, Tirap, Tlk1, Tmc6, Tmcc3, Tmem132a, Tmem154, Tmem233, Tmem38b, Tmem9b, Tmpo, Tnfaip3, Tnfrsf21, Tnfrsf9, Tnip1, Top2b, Tor1aip2, Tox, Tpd52, Trabd2b, Traf5, Trappc10, Trim37, Trp53inp1, Trpm4, Tsga10 (PMID 28392331)
- Tspan13, Tspan32, Tstd3, Ttc27, Ttll4, Ttyh2, Ubash3a, Ube2e2, Ube3d, Ube4b, Unkl, Upf3a, Upk1b, Usf3, Usp10, Usp25, Utp18, Vgll4, Vps13d, Vps37b, Vsx2, Vti1a, Wbp1l, Wdr20, Wdr25, Wdtc1, Xpnpep2, Xrn1, Ypel2, Zap70, Zbed4, Zbp1, Zbtb7a, Zc3h12a, Zc3hav1, Zdbf2, Zdhhc14, Zer1, Zfp536, Zfp706, Zfp846, Zfp957, Zmynd11, Znrf1, Znrf3, Zswim6, Zup1 (PMID 28392331)

The compound affects the methylation of intron:
- Abca1, Ablim1, Ace, Acsl1, Actn1, Acvr2b, Adamts17, Adamts2, Adarb2, Ank3, Anp32a, Ap3b1, Apbb2, Arhgap24, Arhgap26, Arhgap31, Arid1b, Asap1, Atrnl1, Auh, B3galt5, Barx2, Baz2b, Bbs9, Bcl11b, Cabcoco1, Cacna2d1, Caln1, Ccdc33, Cd9, Cdh22, Cdh23, Cdkal1, Celf4, Chst8, Clint1, Clip2, Cmip, Col14a1, Col26a1, Col8a2, Colgalt2, Cradd, Csnk1g3, Ctbp2, Cux2, Cyth1, Dcdc2a, Derl1, Dglucy, Dhcr24, Dnai3, Dpf3, Dpp10, Dst, Dym, Elmo1, Emid1, Entpd1, Epas1, Ergic1, Esr1, Etl4, Eya2, Fbn2, Fign, Fli1, Flnb, Fmnl2, Foxn3, Foxp1, Frmd4a, Frmd4b, Fryl, Fto, Fyb1, Gab1, Galnt10, Galnt17, Ggt5, Gli2, Gli3, Gna14, Gng7, Grhl2, Grik4, Grik5, Grin2a, Grip1, Gypc, Hbegf, Herc3, Hexim2, Hnf1b, Igf2bp2, Ikzf3, Il34, Impg1, Inpp5a, Itga9, Itpr1, Itpr2, Izumo1r, Katnal1, Kcnj6, Kcnn3, Kif26b, Kif6, Kit, Lama3, Lama4, Lamc1, Lclat1, Lef1, Lrig1, Mad1l1, Mal, Maml3, Mapk10, Mb21d2, Mbnl1, Mboat2, Mbp, Mecom, Med13l, Meis1, Meox1, Mgll, Mgst3, Mir466f-3, Mrc2, Mtmr12, Myh10, Myo16, Nav2, Ncoa7, Negr1, Neu3, Nfia, Nos3, Ntn1, Ntrk2, Osbpl1a, Pakap, Pdzrn3, Phc2, Pipox, Pitpnm2, Pkd1l2, Plcg1 (PMID 28392331)
- Plxnc1, Ppa2, Ppp1r12b, Ppp1r21, Ppp2r5c, Prkag2, Prkca, Prkch, Prpf18, Psap, Pstpip2, Ptgfrn, Ptk2b, Ptpn14, Ptprf, Pvt1, Rab3b, Rab8b, Rac1, Rapgef2, Rasa3, Rbfox3, Rbms3, Rftn1, Rgs3, Rnf216, Ropn1, Rsf1, Runx1, Rxra, Ryr2, Scn5a, Septin9, Sipa1l1, Skap1, Slc39a11, Smad3, Snx29, Sorbs1, Sorcs3, Spsb4, Ssh1, St6gal1, Ston2, Susd4, Synj2, Tacc2, Tbc1d1, Tbc1d22a, Tcf4, Tcf7l2, Thsd4, Tmem131, Tmem63a, Tnfaip8, Tnfrsf19, Cnot12, Tnrc6b, Trio, Tshz2, Tspan18, Tspan5, Ttc7b, Ubap2, Unc13c, Usp12, Usp7, Utrn, Vav2, Whamm, Wipi1, Wipi2, Wnt7b, Wwox, Xxylt1, Zcchc24, Zfp385b, Zfp407, Zfp827, Zmat4, Zzz3 (PMID 28392331)

The compound results in increased methylation of promoter:
- A4gnt, Abi3bp, Ablim1, Acyp1, Adcy6, Adrb3, Ak1, Aldh1l1, Aldh3b1, Ano5, Ap1m2, Apobec2, Aqp1, Arhgef18, Atp5me, C3ar1, Cald1, Ccdc110, Ccl4, Cd22, Cdh5, Clasp2, Cln5, Cnpy2, Cpox, Cwc22, Cyp2t4, D8Ertd738e, Des, Dhx40, Dnajb3, Dnajc12, Ebag9, Ecm1, Eddm13, Eif2ak4, F5, Fads1, Fetub, Fgfr4, Fhip1a, Foxl1, Fut1, Gabpb1, Gata3os, Gdpd2, Gem, Glrx2, Gnb3, Gp1ba, Gpn2, Gpr20, Gpr3, Gucy1a2, Gyg1, Gzmm, Hes3, Heyl, Hhatl, Hif3a, Hpn, Htr3a, Hyal2, Iba57, Il17ra, Inha, Inhca, Itgad, Itpkc, Klc2, Krt33b, Krtap10-31, Lbp, Ldb2, Lmo2, Lrrc25, Meg3, Mipep, Mir1191b, Mir136, Mir1905, Mir3088, Mir451b, Mir671, Mira, Mkrn2os, Mpzl3, Kdg4, Ms4a20, Mvb12b, Myom3, Net1, Nfam1, Nhsl3, Nlrp6, Nol4l, Nxt1, Oasl2, Oit3, Or1d2, Or2y14, Osbpl1a, Otub1, Pdk1, Pik3cd, Pip4k2c, Polm, Pou2af3, Ppy, Prim1, Prkacb, Prss16, Prxl2a, Prxl2b, Psmb6, Pwwp2b, Pygm, Rab15, Rbm43, Rbm47, Rfx8, Rps6ka1, Rrp1, Rtn2, Rwdd3, Sacs, Scfd1, Scin, Sema4a, Serpinb10, Serpinb2, Shc1, Shh, Slc22a12, Slc25a19, Slc35d2, Slc38a8, Slc49a3, Slc4a1, Slc4a3, Slc51a, Slfn4, Sltm, Smarca5, Smim11, Snx33, Spag8, Spcs1, Spmip6, Sqor (PMID 28392331)

Compound: butylbenzyl phthalate (MeSH C027561)
